Caption: Biased signaling of Mu opioid receptors (MORs). The analgesic effects and adverse effects of MORs ligands are mediated by the G‐protein pathway and β‐arrestin pathway, respectively. The analgesic effects are mediated by G proteins, which inhibit AC, activate IRP channels, inhibit T‐type Ca2+ channels, and finally decrease the excitability of neurons. The adverse effects such as tolerance or respiratory depression are mediated by β‐arrestin 2, which leads to the internalization of the receptors. AC, adenylyl cyclase; cAMP, cyclic adenosine monophosphate; Ca2+, calcium ion; Na+, sodion; IRP, inwardly rectifying potassium channels; GRKs, G‐protein receptor kinases; PKC, protein kinase C
Paper: Mechanism of opioid addiction and its intervention therapy: Focusing on the reward circuitry and mu‐opioid receptor. Jia‐Jia Zhang, et al. MedComm (2020). 2022 Sep;3(3):e148. PMC9218544, F1
Pathway figure: Opioid addiction and its intervention therapy: Focusing on the reward circuitry and mu‐opioid receptor
